# Anemone blue anthocyanin 3
KEGG compound C12132

Properties
Formula: C64H67O42
Exact mass: 1507.3107
Mol weight: 1508.1916

Classification
Glycosides > O-glycosides > Anthocyanin glycosides > Glycosylated cyanidin

Cross-references
PubChem: 14279
ChEBI: 31218
NIKKAJI: J2.780.899I
